RNF135 protein (gene RNF135, UniProt A6H717, BMDBP02523)

Organism: Bos taurus
Type: enzyme
General function: Involved in protein binding

Associated metabolites
Zinc